Glycan: (Man)3
KEGG glycan G08049

Properties:
  Mass: 504.4
  Composition: (Man)3

Cross-references:
  CCSD
  GlyTouCan: G47395XN
  JCGGDB: JCGG-STR013677
